Olfr272 (MGI:MGI:3030106)
Organism: Mus musculus
Type: Gene Ontology causal activity model

Annotated activities:
- Or13c25 acts causally upstream of or within G protein-coupled receptor signaling pathway [PMID 14611657]
- Or13c25 acts causally upstream of or within sensory perception of smell [PMID 14611657]
- Or13c25 has olfactory receptor activity [PMID 14611657]
Other statements:
- Or13c25 (located in membrane) [PMID 14611657]